1,6-anhydro-N-acetylmuramyl-L-alanine amidase AmpD (ampD, PA4522); also called N-acetylmuramoyl-L-alanine amidase

Organism: Pseudomonas aeruginosa PAO1
Location: Cytoplasm
General function: Involved in N-acetylmuramoyl-L-alanine amidase activity
Specific function: Involved in both cell wall peptidoglycans recycling and beta-lactamase induction. Specifically cleaves the amide bond between the lactyl group of N-acetylmuramic acid and the alpha- amino group of the L-alanine in degradation products containing an anhydro N-acetylmuramyl moiety

Reactions:
GlcNAc-1,6-anhMurNAc-L-Ala-?-D-Glu-DAP-D-Ala + Water => N-acetyl-β-D-glucosamine(anhydrous)-N-acetylmuramate + L-Ala-gamma-D-Glu-DAP-D-Ala

Metabolites:
1,6-Anhydro-N-acetylmuramate; 1,6-Anhydrous-N-Acetylmuramyl-tetrapeptide; 1,6-Anhydrous-N-Acetylmuramyl-tripeptide; L-alanine-D-glutamate-meso-2,6-diaminoheptanedioate; L-Alanine-D-glutamate-meso-2,6-diaminoheptanedioate-D-alanine; N-Acetyl-D-glucosamine(anhydrous)N-Acetylmuramic acid; N-Acetyl-D-glucosamine(anhydrous)N-Acetylmuramyl-tetrapeptide; N-Acetyl-D-glucosamine(anhydrous)N-Acetylmuramyl-tripeptide; Water

Gene Ontology:
Function: catalytic activity; hydrolase activity; hydrolase activity, acting on carbon-nitrogen (but not peptide) bonds; hydrolase activity, acting on carbon-nitrogen (but not peptide) bonds, in linear amides; N-acetylmuramoyl-L-alanine amidase activity
Process: aminoglycan metabolic process; carbohydrate metabolic process; glycosaminoglycan metabolic process; metabolic process; peptidoglycan catabolic process; peptidoglycan metabolic process; polysaccharide metabolic process; primary metabolic process